Possible Homo sapiens genes, matched automatically to the figure's text: NOS1, FGF21, SMAD1, SMAD5

Caption: The protective effect of brown adipose tissue on cardiomyocytes after myocardial infarction: in I/R injury, BAT secretes BMP3B protein and miRNA to regulate the TGF-β pathway in cardiac muscle cells to exert myocardial protective effects; in myocardial remodeling, cardiac muscle cell could receiving the signal communication from batokines like 12,13 diHOME and FGF21. These Batokines all have been proven to be produced by BAT in animal models of chronic myocardial remodeling
Paper: The protective role of brown adipose tissue in cardiac cell damage after myocardial infarction and heart failure. Zhe Xu, et al. Lipids Health Dis. 2024;23(NA). PMC11481725, F1
Pathway figure: Protective role of brown adipose tissue in cardiac cell damage after myocardial infarction and heart failure
